Organism: Homo sapiens
Source: Vesiclepedia, tissue

Members (2921):
- A2M, AAGAB, AAK1, AARS1, AARS2, AASDHPPT, ABAT, ABCA1, ABCA7, ABCB7, ABCC1, ABCC3, ABCC4, ABCD1, ABCD3, ABCE1, ABCF1, ABCF3, ABCG2, ABHD10, ABHD12, ABHD16A, ABI1, ABL2, ABR, ABRACL, ACAA1, ACAA2, ACACA, ACAD9, ACADM, ACADS, ACADVL, ACAP2, ACAT1, ACAT2, ACE, ACLY, ACO1, ACO2, ACOT1, ACOT7, ACOT9, ACOX1, ACOX3, ACP2, ACP3, ACP5, ACP7, ACSF2
- ACSF3, ACSL1, ACSL3, ACSL4, ACSL5, ACSS2, ACTB, ACTBL2, ACTC1, ACTG1, ACTN1, ACTN2, ACTN3, ACTN4, ACTR1A, ACTR1B, ACTR2, ACTR3, ACTR3C, ACTR5, ADA2, ADAM10, ADAM15, ADAM17, ADAM9, ADAMTS5, ADAMTSL4, ADAR, ADCY5, ADCY7, ADD1, ADD3, ADGRE2, ADGRE5, ADH5, ADK, ADPGK, ADRM1, ADSL, ADSS2, AFG3L2, AFP, AGFG2, AGL, AGO1, AGO2, AGPAT1, AGPAT3, AGPS, AGRN
- AGTPBP1, AHCY, AHCYL1, AHCYL2, AHNAK, AHSA1, AHSG, AIDA, AIFM1, AIMP1, AIMP2, AIP, AK2, AK3, AKAP12, AKAP13, AKAP5, AKR1A1, AKR1B1, AKR1B10, AKR7A2, ALAD, ALB, ALCAM, ALDH16A1, ALDH18A1, ALDH1A2, ALDH1B1, ALDH2, ALDH3A2, ALDH3B1, ALDH4A1, ALDH9A1, ALDOA, ALDOC, ALG1, ALG2, ALOX15, ALOX5, AMPD2, AMPD3, ANKFY1, ANKRD13A, ANKRD17, ANKRD22, ANKRD44, ANO6, ANP32B, ANPEP, ANTXR2
- ANXA1, ANXA11, ANXA13, ANXA2, ANXA4, ANXA5, ANXA6, ANXA7, ANXA8, AP1B1, AP1G1, AP1G2, AP1M1, AP1S2, AP2A1, AP2A2, AP2B1, AP2M1, AP2S1, AP3B1, AP3B2, AP3D1, AP3M1, AP3S1, AP5B1, APAF1, APBB1IP, APEH, APEX1, APH1A, API5, APMAP, APOA1, APOB, APOC3, APOE, APOH, APOL2, APPL1, APRT, AQP3, AQP9, ARAF, ARAP1, ARAP2, ARCN1, ARF1, ARF4, ARF5, ARF6
- ARFGEF1, ARFGEF2, ARG1, ARHGAP1, ARHGAP10, ARHGAP17, ARHGAP18, ARHGAP22, ARHGAP25, ARHGAP30, ARHGAP4, ARHGAP45, ARHGAP9, ARHGDIA, ARHGDIB, ARHGEF1, ARHGEF10L, ARHGEF2, ARHGEF40, ARHGEF6, ARHGEF7, ARL1, ARL3, ARL6IP1, ARL6IP5, ARL8A, ARL8B, ARMC6, ARMC9, ARMH3, ARMT1, ARPC1B, ARPC2, ARPC3, ARPC4, ARPC5, ARPC5L, ARPIN, ARRB1, ARRB2, ARRDC1, ASAH1, ASAP1, ASCC3, ASL, ASMTL, ASPH, ASPRV1, ASPSCR1, ATAD3A
- ATAD3B, ATG3, ATG4B, ATG4C, ATG7, ATG9A, ATIC, ATL2, ATL3, ATP11A, ATP11B, ATP12A, ATP13A1, ATP13A3, ATP1A1, ATP1A2, ATP1A4, ATP1B1, ATP1B3, ATP2A1, ATP2A2, ATP2A3, ATP2B1, ATP2B2, ATP2B3, ATP2B4, ATP4A, ATP5F1A, ATP5F1B, ATP5F1C, ATP5F1D, ATP5ME, ATP5MF, ATP5MG, ATP5MK, ATP5PB, ATP5PD, ATP5PO, ATP6AP1, ATP6AP2, ATP6V0A1, ATP6V0A2, ATP6V0C, ATP6V0D1, ATP6V1A, ATP6V1B1, ATP6V1B2, ATP6V1C1, ATP6V1D, ATP6V1E1
- ATP6V1G1, ATP6V1G2, ATP6V1H, ATP8A1, ATP9B, ATRN, ATXN10, AUP1, AURKB, B2M, BABAM1, BABAM2, BAG6, BAIAP2, BAK1, BASP1, BAX, BCAP29, BCAP31, BCAS3, BCR, BECN1, BID, BIN2, BIRC6, BLMH, BLTP2, BLVRA, BLVRB, BNIP1, BOLA2, BRAT1, BRI3BP, BROX, BSG, BST1, BST2, BTK, BTNL2, BUB3, BZW1, BZW2, C11orf54, C16orf54, C17orf75, C1QBP, C1QC, C1QTNF3, C1orf162, C2CD2L
- C3, C4A, C5, C6orf62, C8orf82, C9, CA2, CAB39, CAB39L, CACYBP, CAD, CALCRL, CALHM2, CALM3, CALML3, CALML5, CALR, CALU, CAMK1, CAMK1D, CAMK2A, CAMK2D, CAMKK2, CAND1, CANX, CAP1, CAPG, CAPN1, CAPN2, CAPNS1, CAPRIN1, CAPZA1, CAPZA2, CAPZB, CARD9, CARM1, CARS1, CARS2, CASK, CASP1, CASP14, CASP3, CASP6, CASP8, CAST, CAT, CAVIN2, CBL, CBLB, CBR1
- CBR3, CBX3, CC2D1A, CC2D1B, CCDC171, CCDC22, CCDC47, CCDC6, CCDC88A, CCDC88B, CCDC93, CCNY, CCNYL1, CCR1, CCR5, CCRL2, CCT2, CCT3, CCT4, CCT5, CCT6A, CCT6B, CCT7, CCT8, CD101, CD109, CD151, CD180, CD1A, CD1B, CD1C, CD200R1, CD207, CD209, CD226, CD274, CD276, CD36, CD37, CD4, CD40, CD44, CD47, CD48, CD53, CD55, CD58, CD59, CD63, CD68
- CD74, CD80, CD81, CD82, CD84, CD86, CD9, CDC37, CDC42, CDC42BPB, CDC42SE2, CDIPT, CDK5, CDS2, CDSN, CELF2, CEMIP2, CEP128, CEP135, CERS5, CERS6, CES1, CFHR5, CFL1, CFL2, CHCHD3, CHID1, CHKB, CHMP1A, CHMP2A, CHMP2B, CHMP3, CHMP4A, CHMP4B, CHMP6, CHORDC1, CHP1, CHPF2, CHUK, CKAP4, CKAP5, CKB, CKMT1A, CLASP1, CLASP2, CLCN3, CLCN5, CLCN7, CLEC10A, CLEC4A
- CLEC4M, CLGN, CLIC1, CLIC2, CLIC3, CLIC4, CLIC5, CLINT1, CLIP1, CLPTM1, CLTB, CLTC, CLTCL1, CLUH, CMPK1, CMTM6, CMTM7, CNBP, CNDP2, CNN2, CNN3, CNNM4, CNOT1, CNOT10, CNP, COA3, COASY, COG1, COG3, COG4, COG5, COL10A1, COL5A1, COL6A1, COL6A2, COL6A3, COLGALT1, COMMD10, COMMD3, COMMD4, COMMD9, COMT, COPA, COPB1, COPB2, COPE, COPG1, COPG2, COPS2, COPS3
- COPS4, COPZ1, CORO1A, CORO1B, CORO1C, CORO6, CORO7, COTL1, COX4I1, COX5A, COX6C, COX7A2, CPD, CPM, CPN1, CPNE1, CPNE2, CPNE3, CPNE8, CPOX, CPPED1, CPT1A, CPT2, CPVL, CR1, CRABP2, CRLF3, CRYBG1, CRYBG3, CRYM, CRYZ, CS, CSDE1, CSE1L, CSF1R, CSF2RA, CSGALNACT2, CSK, CSNK1A1L, CSNK1G2, CSNK2A1, CSNK2A2, CSNK2B, CSRP1, CSTB, CTDSP1, CTNNA1, CTNNA2, CTNNAL1, CTNNB1
- CTNND1, CTPS1, CTSB, CTSC, CTSD, CTSS, CTSZ, CUL1, CUL2, CUL3, CUL4A, CUL4B, CUL5, CXCR2, CXCR4, CYB5B, CYB5R1, CYB5R3, CYBA, CYBB, CYBC1, CYC1, CYCS, CYFIP1, CYFIP2, CYP20A1, CYP27A1, CYP2S1, CYRIB, CYTH1, CYTH4, DAAM1, DAB2, DAD1, DAGLB, DAPK1, DARS1, DARS2, DAZAP1, DBNL, DBT, DCD, DCTN1, DCTN2, DCTN4, DCUN1D3, DCXR, DDAH2, DDB1, DDI2
- DDOST, DDRGK1, DDT, DDX1, DDX17, DDX19A, DDX39A, DDX39B, DDX3X, DDX3Y, DDX46, DDX5, DDX6, DDX60, DECR1, DEF6, DEGS1, DEK, DENND4B, DENND4C, DERA, DERL1, DES, DGKA, DHCR24, DHCR7, DHRS2, DHRS7, DHRS7B, DHRS9, DHTKD1, DHX15, DHX29, DHX30, DHX36, DHX57, DHX9, DIAPH1, DIAPH2, DICER1, DIP2A, DIP2B, DIP2C, DIS3, DLAT, DLD, DLG1, DLST, DMBT1, DNAJA1
- DNAJA2, DNAJB1, DNAJB11, DNAJC10, DNAJC11, DNAJC13, DNAJC19, DNAJC3, DNAJC5, DNAJC7, DNM1L, DNM2, DNM3, DNPEP, DOCK1, DOCK10, DOCK11, DOCK2, DOCK4, DOCK5, DOCK7, DOCK8, DOCK9, DOK2, DOP1B, DPAGT1, DPM1, DPM3, DPP3, DPP8, DPP9, DPYD, DPYSL2, DRG1, DRG2, DSC1, DSC2, DSC3, DSG1, DSG3, DSP, DSTN, DTD1, DUOX1, DUSP3, DYM, DYNC1H1, DYNC1I2, DYNC1LI1, DYNC1LI2
- DYNLL1, DYNLT1, DYSF, ECE1, ECH1, ECHDC1, ECHS1, ECI1, EDC4, EDEM3, EEA1, EEF1A1, EEF1B2, EEF1D, EEF1E1, EEF1G, EEF2, EFCAB5, EFHD1, EFHD2, EFL1, EFR3A, EFTUD2, EHBP1L1, EHD1, EHD2, EHD3, EHD4, EIF2AK2, EIF2B3, EIF2B4, EIF2B5, EIF2S1, EIF2S2, EIF2S3, EIF3A, EIF3B, EIF3C, EIF3D, EIF3E, EIF3F, EIF3G, EIF3H, EIF3I, EIF3K, EIF3L, EIF3M, EIF4A1, EIF4A3, EIF4E
- EIF4G1, EIF4G2, EIF4G3, EIF5, EIF5A2, EIF5B, EIF6, ELAVL1, ELMO1, ELMO2, ELOB, ELOVL1, ELP1, EMB, EMC1, EMC2, EMC3, EMILIN2, EML2, EML3, EML4, EML6, ENG, ENO1, ENO3, ENOPH1, ENPP4, ENTPD1, EPB41L1, EPB41L2, EPB41L3, EPG5, EPHX1, EPN1, EPPK1, EPRS1, EPS15, EPS15L1, EPS8L1, EPX, ERAP1, ERAP2, ERBIN, ERGIC1, ERLIN1, ERLIN2, ERO1A, ERP29, ERP44, ESD
- ESYT1, ESYT2, ETF1, ETFA, ETFB, ETFDH, ETHE1, EVI2A, EVI2B, EVL, EVPL, EWSR1, EXOC1, EXOC2, EXOC4, EXOC5, EXOC6, EXOC6B, EXOC7, EXOC8, EZR, F11R, F13A1, F2, F2RL3, F5, F8A3, FAAH, FABP3, FABP4, FABP5, FAF2, FAH, FAHD1, FAM114A2, FAM120A, FAM13C, FAM234A, FAM25C, FAM3C, FAM83H, FARP2, FARSA, FARSB, FAS, FASN, FBLN1, FBP1, FBP2, FBXL20
- FBXO6, FBXO7, FCER1G, FCGBP, FCGR2B, FCGRT, FCSK, FERMT3, FES, FGA, FGB, FGD2, FGD4, FGD5, FGG, FGL2, FGR, FH, FHOD1, FIG4, FIS1, FKBP15, FKBP1A, FKBP4, FKBP5, FKBP8, FLG2, FLII, FLNA, FLNB, FLNC, FLOT1, FLOT2, FLT1, FLVCR2, FMNL1, FMNL2, FMNL3, FN1, FNBP1, FNTA, FOCAD, FRY, FRYL, FSCN1, FTH1, FTL, FUCA1, FXR1, FXYD5
- FYB1, FYN, G3BP1, G3BP2, G6PD, GAA, GABRE, GAK, GALE, GALK1, GALM, GALNS, GALNT1, GALNT12, GALNT2, GANAB, GAPDH, GAPVD1, GARS1, GART, GAS7, GATD1, GATD3, GBA1, GBA2, GBE1, GBF1, GBP1, GBP2, GC, GCA, GCC2, GCN1, GDI1, GDI2, GEMIN4, GET3, GFM1, GFM2, GFPT1, GFPT2, GFUS, GGCT, GGT1, GGT5, GHITM, GIMAP1, GIMAP4, GIT1, GIT2
- GJB2, GLB1, GLG1, GLIPR1, GLIPR2, GLO1, GLOD4, GLRX3, GLS, GLTP, GLUD1, GLUL, GMFB, GMFG, GMIP, GMPPA, GMPPB, GNA11, GNA12, GNA13, GNA15, GNAI2, GNAI3, GNAO1, GNAQ, GNAS, GNB1, GNB2, GNB3, GNB4, GNG5, GNPAT, GNPDA1, GNS, GOLGA3, GOLGA7, GOLPH3, GOLT1B, GOT1, GOT2, GPAA1, GPAT3, GPD1L, GPD2, GPI, GPNMB, GPR155, GPR183, GPR35, GPRIN3
- GPS1, GPT, GPX1, GPX4, GRAMD4, GRB2, GRHPR, GRK2, GRK6, GRPEL1, GRSF1, GSDMA, GSN, GSPT1, GSR, GSS, GSTK1, GSTO1, GSTP1, GSTT1, GSTZ1, GTPBP1, GUF1, GUSB, GYG1, GYS1, H1-0, H1-2, H1-5, H1-6, H2AC12, H2AC4, H2BC3, H2BC7, H4C4, H6PD, HABP2, HACD2, HADH, HADHA, HADHB, HAGH, HAL, HARS1, HARS2, HBA2, HBB, HBD, HCAR2, HCCS
- HCFC1, HCK, HCLS1, HDDC3, HDHD2, HDLBP, HEATR5A, HEATR5B, HEATR6, HEBP1, HEBP2, HECTD1, HECTD3, HELZ2, HERC1, HERC3, HERC4, HGS, HIBADH, HIBCH, HINT1, HIP1, HK1, HK2, HK3, HLA-A, HLA-B, HLA-C, HLA-DMB, HLA-DPA1, HLA-DPB1, HLA-DQA1, HLA-DQA2, HLA-DQB1, HLA-DRA, HLA-DRB1, HLA-DRB3, HLA-DRB4, HLA-DRB5, HLA-E, HLA-F, HLA-G, HM13, HMBS, HMGB1, HMGCL, HMGCS1, HMOX1, HMOX2, HNRNPA1
- HNRNPA1L2, HNRNPA2B1, HNRNPA3, HNRNPAB, HNRNPC, HNRNPD, HNRNPF, HNRNPH1, HNRNPH2, HNRNPH3, HNRNPK, HNRNPL, HNRNPM, HNRNPR, HNRNPU, HNRNPUL2, HOOK3, HPRT1, HPS3, HRAS, HRNR, HS1BP3, HSD11B1, HSD17B10, HSD17B11, HSD17B12, HSD17B4, HSD17B7, HSDL1, HSDL2, HSP90AA1, HSP90AB1, HSP90B1, HSPA1B, HSPA1L, HSPA4, HSPA4L, HSPA5, HSPA6, HSPA8, HSPA9, HSPB1, HSPD1, HSPE1, HSPH1, HTATIP2, HTT, HUWE1, HVCN1, HYCC1
- HYOU1, IARS1, IARS2, ICAM1, ICAM3, ICOSLG, IDE, IDH1, IDH2, IDH3A, IDH3B, IDH3G, IFI30, IFI35, IFIH1, IFNGR1, IFT46, IGF1R, IGF2R, IGSF3, IGSF6, IGSF8, IKBKB, IKBKG, IL16, IL1RAP, IL1RN, IL36G, IL36RN, IL3RA, IL4, IL4I1, ILF2, ILF3, ILK, ILVBL, IMMT, IMPA1, IMPDH1, IMPDH2, INF2, INPP1, INPP4A, INPP5D, INPPL1, INSR, IPO11, IPO13, IPO4, IPO5
- IPO7, IPO9, IQGAP1, IQGAP2, IQGAP3, IQSEC1, IREB2, IRF4, IRF5, IRGQ, ISOC1, ISOC2, IST1, ISYNA1, ITCH, ITFG1, ITGA1, ITGA2, ITGA2B, ITGA3, ITGA4, ITGA5, ITGA6, ITGAD, ITGAE, ITGAL, ITGAM, ITGAV, ITGAX, ITGB1, ITGB2, ITGB3, ITGB4, ITGB5, ITGB7, ITIH1, ITIH2, ITIH3, ITIH4, ITPR2, ITSN2, IVD, IVL, JAK1, JAK2, JAK3, JUP, KARS1, KCMF1, KCNAB2
- KCNK6, KCNN4, KCTD12, KDELR1, KDELR2, KDELR3, KDM1A, KDSR, KEAP1, KHSRP, KIAA0930, KIDINS220, KIF13B, KIF14, KIF1A, KIF1C, KIF2A, KIF5B, KIF5C, KLC1, KLK6, KLK9, KPNA1, KPNA4, KPNB1, KPRP, KRAS, KRT1, KRT10, KRT13, KRT14, KRT15, KRT16, KRT17, KRT19, KRT2, KRT20, KRT24, KRT26, KRT27, KRT28, KRT3, KRT5, KRT6A, KRT6B, KRT6C, KRT7, KRT71, KRT72, KRT73
- KRT75, KRT76, KRT77, KRT78, KRT79, KRT8, KRT80, KRT9, KTN1, KYNU, LACTB, LAD1, LAMA2, LAMP1, LAMP2, LAMP3, LAMTOR1, LAP3, LARP4, LARP4B, LARS1, LARS2, LAS1L, LASP1, LAT2, LBR, LCN2, LCP1, LCP2, LDAH, LDHA, LDHAL6B, LDHB, LETM1, LGALS1, LGALS3, LGALS3BP, LGALS7B, LGALS9, LGALS9B, LILRA1, LILRA6, LILRB1, LILRB2, LILRB3, LILRB4, LIMD2, LIMK1, LIMS1, LIPA
- LMAN1, LMAN2, LMBRD1, LMF2, LMNA, LMTK2, LNPEP, LONP1, LONP2, LPCAT1, LPCAT2, LPCAT3, LPCAT4, LPGAT1, LPL, LPP, LPXN, LRBA, LRCH4, LRP1, LRPPRC, LRRC1, LRRC25, LRRC47, LRRC59, LRRC8A, LRRC8C, LRRC8D, LRRFIP1, LRRK1, LRRK2, LRTM2, LSM5, LSP1, LST1, LTA4H, LTB4R, LTF, LTN1, LUM, LY75, LYN, LYPLA1, LYPLA2, LYST, LYZ, LZTR1, M6PR, MACF1, MACROH2A1
- MAGT1, MAIP1, MALT1, MAN1B1, MAN2A1, MAN2B1, MAN2C1, MAOA, MAP1S, MAP2K1, MAP2K2, MAP2K4, MAP2K6, MAP3K4, MAP3K5, MAP4, MAP4K4, MAPK1, MAPK14, MAPK3, MAPKAP1, MAPKAPK3, MAPRE1, MARCKS, MARK2, MARS1, MAT2A, MAT2B, MATK, MATR3, MBNL1, MBNL3, MBOAT7, MCCC1, MCCC2, MCTS1, MDH1, MDH2, ME2, MESD, METAP1, METAP2, METTL25B, MFGE8, MFN1, MFN2, MFSD10, MGAT1, MGLL, MGST1
- MGST3, MIA3, MICAL1, MICALL1, MICOS13, MICU2, MIF, MINK1, MLEC, MMAB, MMGT1, MMP12, MMP13, MMP14, MMP25, MMRN1, MMS19, MMUT, MNDA, MOB1A, MOB4, MOCOS, MOGS, MON2, MOSPD2, MOV10, MPC2, MPDU1, MPO, MPP1, MPST, MRC1, MRC2, MREG, MRPL4, MRPS35, MSN, MT-ATP6, MT-CO2, MT-ND2, MTAP, MTCH2, MTDH, MTHFD1, MTHFD1L, MTHFD2, MTHFR, MTM1, MTMR10, MTMR14
- MTOR, MTPN, MTX1, MUL1, MVD, MVP, MX1, MYADM, MYCBP2, MYDGF, MYH10, MYH11, MYH14, MYH9, MYL12A, MYL6, MYL9, MYO18A, MYO1B, MYO1C, MYO1D, MYO1E, MYO1F, MYO1G, MYO5A, MYO5C, MYO9B, MYOF, MYPN, MZT2A, NAA10, NAA15, NAA16, NAA25, NACA, NADSYN1, NAGA, NAGK, NAGLU, NAIP, NAMPT, NANS, NAP1L1, NAPA, NAPB, NAPRT, NARS1, NBAS, NBEAL2, NCALD
- NCBP1, NCCRP1, NCEH1, NCF2, NCF4, NCKAP1, NCKAP1L, NCKIPSD, NCL, NCLN, NCOA4, NCSTN, NDEL1, NDRG1, NDRG2, NDUFA10, NDUFA12, NDUFA4, NDUFA5, NDUFA6, NDUFA9, NDUFB10, NDUFB4, NDUFB9, NDUFS1, NDUFS2, NDUFS3, NDUFS7, NDUFS8, NDUFV1, NDUFV2, NECAP2, NECTIN2, NEDD4, NEFH, NEK3, NEK7, NEK9, NELFB, NF1, NFKB1, NFKB2, NFKBIE, NFXL1, NHERF1, NIBAN1, NIBAN2, NINJ1, NIPSNAP2, NIPSNAP3A
- NIT2, NLRC4, NLRP7, NLRX1, NME1, NMT1, NMT2, NNT, NOMO1, NOMO2, NOTCH2, NOX1, NPC1, NPEPPS, NPLOC4, NPM1, NPM3, NPR1, NPTN, NRAS, NRDC, NRP1, NRP2, NSD3, NSDHL, NSF, NSFL1C, NT5C2, NT5C3A, NT5DC1, NUB1, NUCB1, NUDC, NUDT10, NUDT16, NUP160, NUP188, NUP205, NUP210, NUP98, NXF1, OAS2, OAS3, OCIAD1, OGDH, OGFR, OGT, OLA1, OPA1, OPLAH
- OPTN, ORAI1, OS9, OSBP, OSBP2, OSBPL11, OSBPL5, OSBPL8, OSBPL9, OSCAR, OSTC, OSTF1, OTUB1, OXCT1, OXSR1, P2RX4, P2RX7, P2RY11, P3H1, P4HB, PA2G4, PABPC1, PABPC1L, PABPC1L2A, PABPC4, PACC1, PACS1, PACSIN2, PADI2, PAFAH1B1, PAFAH1B2, PAFAH1B3, PAH, PAICS, PAK1, PAK2, PAK3, PALD1, PALLD, PANK4, PARK7, PARP14, PARP4, PARP9, PARVB, PARVG, PBXIP1, PC, PCBP1, PCBP2
- PCCB, PCK2, PCM1, PCMT1, PCNX3, PCYOX1, PCYOX1L, PDCD10, PDCD6, PDCD6IP, PDE12, PDHA1, PDHB, PDHX, PDIA3, PDIA4, PDIA6, PDLIM7, PDP1, PDPR, PDS5A, PDS5B, PDXK, PEA15, PEBP1, PECAM1, PEF1, PEPD, PFAS, PFKL, PFKM, PFKP, PFN1, PGAM1, PGAM2, PGAM4, PGD, PGK1, PGK2, PGLS, PGM1, PGM2, PGRMC1, PHB1, PHB2, PHGDH, PHKB, PHLDB2, PHOSPHO1, PI4K2A
- PI4KA, PICALM, PIEZO1, PIF1, PIGK, PIGS, PIGT, PIGU, PIK3AP1, PIK3C2A, PIK3C3, PIK3CB, PIK3CD, PIK3CG, PIK3R1, PIK3R4, PIP4K2A, PIP4K2C, PIP4P1, PIP5K1B, PIP5K1C, PITPNA, PITRM1, PKLR, PKM, PKN1, PKP1, PKP3, PLA2G4A, PLA2G4D, PLAA, PLAUR, PLBD1, PLBD2, PLCB2, PLCB3, PLCD1, PLCG2, PLD2, PLD3, PLEC, PLEK, PLEKHA2, PLEKHA5, PLEKHG4B, PLEKHO1, PLEKHO2, PLG, PLIN3, PLOD1
- PLOD3, PLP2, PLPBP, PLPP3, PLS1, PLSCR3, PLXDC2, PLXNA1, PLXNB2, PLXNC1, PLXND1, PMPCA, PMPCB, PMVK, PNP, PNPLA6, PNPT1, PODXL, POF1B, POGLUT1, POLD1, POLR2A, POLR2H, POLRMT, PON2, POR, POSTN, PPA2, PPFIBP1, PPFIBP2, PPIA, PPIB, PPID, PPIF, PPIP5K2, PPL, PPM1F, PPP1CA, PPP1CC, PPP1R12A, PPP1R12B, PPP1R16B, PPP1R18, PPP1R21, PPP1R7, PPP1R9B, PPP2CA, PPP2R1A, PPP2R1B, PPP2R2A
- PPP2R5D, PPP2R5E, PPP3CA, PPP4R1, PPP5C, PPP6C, PPP6R1, PPP6R2, PRAM1, PRCP, PRDX1, PRDX2, PRDX3, PRDX4, PRDX5, PRDX6, PREB, PREP, PREX1, PRKAA1, PRKACA, PRKACB, PRKAG1, PRKAR1A, PRKAR2A, PRKCA, PRKCB, PRKCD, PRKCQ, PRKCSH, PRKDC, PRMT5, PRORP, PRPF8, PRPH, PRPS1, PRPS2, PRPSAP1, PRRC1, PRXL2A, PSAP, PSEN1, PSMA1, PSMA2, PSMA3, PSMA4, PSMA5, PSMA6, PSMA7, PSMB1
- PSMB2, PSMB3, PSMB4, PSMB7, PSMB8, PSMB9, PSMC1, PSMC2, PSMC3, PSMC4, PSMC5, PSMC6, PSMD1, PSMD10, PSMD11, PSMD12, PSMD13, PSMD2, PSMD3, PSMD4, PSMD5, PSMD6, PSMD7, PSMD8, PSMD9, PSME1, PSME2, PSME3, PSME4, PSTPIP1, PSTPIP2, PTBP1, PTBP3, PTDSS1, PTGES2, PTGES3, PTGFRN, PTGR1, PTGS1, PTGS2, PTK2B, PTP4A2, PTPA, PTPN1, PTPN12, PTPN18, PTPN6, PTPN7, PTPN9, PTPRA
- PTPRC, PTPRE, PTPRJ, PTPRO, PTRH2, PURA, PURB, PUS1, PXK, PXN, PYCARD, PYCR2, PYGB, PYGL, PYGM, QARS1, QDPR, QPRT, QSOX1, QSOX2, RAB10, RAB11A, RAB11B, RAB11FIP1, RAB11FIP2, RAB13, RAB14, RAB15, RAB18, RAB1A, RAB1B, RAB21, RAB22A, RAB24, RAB27A, RAB2A, RAB2B, RAB31, RAB32, RAB33A, RAB33B, RAB34, RAB35, RAB3D, RAB3GAP1, RAB3GAP2, RAB43, RAB4B, RAB5A, RAB5B
- RAB5C, RAB6A, RAB6C, RAB7A, RAB7B, RAB8A, RAB8B, RAB9A, RABGAP1, RABGAP1L, RABGGTA, RABL6, RAC1, RAC2, RACK1, RAD23B, RALA, RALB, RAN, RANBP2, RANBP6, RANBP9, RANGAP1, RAP1A, RAP1B, RAP1GDS1, RAP2A, RAP2B, RAP2C, RAPGEF2, RAPH1, RARS1, RASA1, RASA2, RASA3, RASAL1, RASSF4, RBBP4, RBM39, RBM47, RCC2, RDH11, RDX, RECK, REEP5, REEP6, REL, RELA, RENBP, RER1
- RFTN1, RGS14, RGS19, RHEB, RHOA, RHOB, RHOC, RHOF, RHOG, RHOQ, RHOT2, RIC8A, RIGI, RIN1, RIN3, RIPK1, RMC1, RNASEL, RNF123, RNF213, RNF223, RNH1, RNPEP, RO60, ROCK1, ROCK2, RP2, RPL10, RPL10A, RPL11, RPL12, RPL13, RPL13A, RPL14, RPL15, RPL17, RPL18, RPL18A, RPL19, RPL21, RPL22, RPL23, RPL23A, RPL24, RPL26, RPL26L1, RPL27, RPL27A, RPL28, RPL29
- RPL3, RPL30, RPL31, RPL32, RPL35, RPL35A, RPL36, RPL36AL, RPL37A, RPL38, RPL4, RPL5, RPL6, RPL7, RPL7A, RPL8, RPL9P8, RPLP0, RPLP1, RPLP2, RPN1, RPN2, RPS10, RPS11, RPS12, RPS13, RPS14, RPS15, RPS15A, RPS16, RPS17, RPS18, RPS19, RPS2, RPS20, RPS21, RPS23, RPS24, RPS25, RPS26, RPS27, RPS27A, RPS27L, RPS28, RPS29, RPS3, RPS3A, RPS4X, RPS4Y1, RPS5
- RPS6, RPS6KA1, RPS6KA2, RPS6KA3, RPS6KA6, RPS7, RPS8, RPS9, RPSA, RPTOR, RRAGA, RRAGC, RRAS, RRAS2, RRBP1, RSBN1L, RSU1, RTCA, RTCB, RTN1, RTN3, RTN4, RUFY1, RUFY3, RUVBL1, RUVBL2, S100A10, S100A11, S100A14, S100A16, S100A2, S100A4, S100A6, S100A7, S100A8, S100A9, S100P, S1PR2, S1PR4, SACM1L, SAMD9, SAMD9L, SAMHD1, SAMM50, SAR1A, SARS1, SARS2, SASH3, SBF1, SBF2
- SBSN, SCAMP1, SCAMP2, SCAMP3, SCAMP4, SCARB1, SCARB2, SCCPDH, SCFD1, SCIMP, SCP2, SCRIB, SCRN1, SCYL1, SDC2, SDCBP, SDF2L1, SDHA, SDHB, SDR9C7, SEC11A, SEC13, SEC16A, SEC22B, SEC23A, SEC23B, SEC24A, SEC24B, SEC24C, SEC24D, SEC31A, SEC61A1, SEC61B, SEC62, SEC63, SEL1L, SELENOF, SELENOT, SELPLG, SEMA4C, SEMG1, SEPTIN11, SEPTIN2, SEPTIN6, SEPTIN7, SEPTIN8, SEPTIN9, SERBP1, SERINC1, SERPINA10
- SERPINA7, SERPINB1, SERPINB2, SERPINB3, SERPINB4, SERPINB5, SERPINB6, SERPINB8, SERPINB9, SERPINC1, SERPINF1, SERPINF2, SERPINH1, SET, SETD3, SF1, SF3B1, SF3B3, SFN, SFPQ, SFXN1, SFXN3, SGK3, SGPL1, SH3BGRL, SH3BGRL3, SH3BP1, SH3BP4, SH3GL1, SH3GLB1, SH3TC1, SHMT2, SHPK, SHTN1, SIDT2, SIGLEC10, SIGLEC5, SIGLEC7, SIGLEC9, SIGMAR1, SIPA1, SIRPA, SIRPB1, SKAP2, SKIC2, SKIC3, SKIC8, SLAMF1, SLAMF8, SLC11A1
- SLC12A4, SLC12A5, SLC12A6, SLC12A7, SLC12A9, SLC15A3, SLC16A1, SLC16A3, SLC1A3, SLC1A4, SLC1A5, SLC23A2, SLC25A1, SLC25A11, SLC25A12, SLC25A13, SLC25A24, SLC25A25, SLC25A3, SLC25A31, SLC25A35, SLC25A4, SLC25A40, SLC25A5, SLC25A6, SLC26A11, SLC26A2, SLC26A3, SLC26A6, SLC27A3, SLC27A4, SLC29A1, SLC2A1, SLC2A3, SLC2A6, SLC30A1, SLC30A7, SLC33A1, SLC35E1, SLC36A1, SLC37A2, SLC38A2, SLC39A6, SLC39A7, SLC3A2, SLC43A2, SLC43A3, SLC44A1, SLC44A2, SLC45A2
- SLC46A3, SLC4A10, SLC4A2, SLC4A7, SLC5A3, SLC5A4, SLC5A6, SLC66A2, SLC6A12, SLC6A6, SLC7A1, SLC7A5, SLC8A1, SLC9A6, SLCO2B1, SLCO4C1, SLIRP, SLK, SMAD2, SMAP2, SMARCA4, SMARCA5, SMARCAL1, SMC1A, SMC3, SMU1, SNAP23, SNAP91, SNAPIN, SND1, SNRNP200, SNRPA, SNRPD3, SNTB2, SNX1, SNX17, SNX2, SNX27, SNX3, SNX30, SNX4, SNX5, SNX6, SNX8, SNX9, SOAT1, SOD1, SOD2, SORD, SORL1
- SORT1, SOS2, SPAG9, SPCS1, SPCS2, SPCS3, SPG11, SPI1, SPN, SPNS1, SPPL2A, SPR, SPRR1A, SPRR1B, SPTAN1, SPTBN1, SPTBN4, SPTLC1, SPTLC2, SQOR, SQSTM1, SRC, SRGAP1, SRGAP2, SRI, SRM, SRP14, SRP54, SRP68, SRP72, SRPRA, SRPRB, SRRT, SRSF1, SRSF3, SSB, SSBP1, SSH3, SSR1, SSR2, SSR3, SSR4, ST14, STAB1, STAMBP, STAT1, STAT2, STAT3, STAT5A, STAT5B
- STAT6, STAU1, STEAP3, STIM1, STIP1, STK10, STK24, STK25, STK26, STK3, STK38L, STK39, STK4, STOM, STOML2, STRAP, STRN, STT3A, STT3B, STX11, STX12, STX18, STX3, STX4, STX7, STX8, STXBP2, STXBP3, STXBP5, SUCLA2, SUCLG1, SUCLG2, SUGT1, SULF2, SULT1A1, SULT2B1, SUMF2, SUMO2, SUN2, SURF4, SUSD1, SVIL, SWAP70, SYK, SYNCRIP, SYNE1, SYNE3, SYNGR2, SYNJ1, SYVN1
- TAB1, TACSTD2, TAGLN2, TALDO1, TAOK1, TAOK3, TAP1, TAP2, TAPBP, TAPT1, TARDBP, TARS1, TARS2, TARS3, TAX1BP3, TBC1D1, TBC1D10A, TBC1D10B, TBC1D10C, TBC1D15, TBC1D2, TBC1D24, TBC1D2B, TBC1D5, TBC1D8, TBC1D9, TBC1D9B, TBCA, TBCB, TBCD, TBCK, TBK1, TBL2, TBRG4, TBXAS1, TCIRG1, TCP1, TDRD5, TECPR1, TECR, TENM1, TEP1, TES, TFCP2, TFRC, TGFBI, TGFBRAP1, TGM1, TGM2, TGM3
- TGM5, TGM6, TGOLN2, THBD, THBS1, THBS4, THEMIS2, THOC2, THOP1, TIAL1, TIAM1, TIGAR, TIMM44, TIMM50, TJP2, TKFC, TKT, TLL2, TLN1, TLR2, TLR4, TLR6, TLR8, TM9SF2, TM9SF3, TM9SF4, TMBIM1, TMCO1, TMED10, TMED2, TMED4, TMED5, TMED7, TMED9, TMEM109, TMEM131, TMEM147, TMEM14C, TMEM161A, TMEM205, TMEM30A, TMEM33, TMEM43, TMEM63A, TMOD3, TMPPE, TMSB10, TMSB4X, TMT1A, TMX1
- TMX2, TMX3, TNFAIP2, TNFAIP3, TNFAIP8, TNFAIP8L2, TNIK, TNIP1, TNK2, TNPO1, TNPO2, TNPO3, TNS3, TOLLIP, TOM1, TOMM22, TOMM34, TOMM40, TOMM70, TOP2B, TOR1A, TOR1AIP1, TOR1AIP2, TOR3A, TP53I3, TPBG, TPCN1, TPI1, TPM1, TPM3, TPM4, TPMT, TPP1, TPP2, TPPP3, TPT1, TRA2B, TRADD, TRAF1, TRAF2, TRAM1, TRAP1, TRAPPC10, TRAPPC11, TRAPPC12, TRAPPC5, TRAPPC8, TRAPPC9, TREX2, TRIM16
- TRIM21, TRIM25, TRIM28, TRIM29, TRIM56, TRIO, TRIP12, TRMT10C, TRPM4, TRPM7, TRPV2, TSC2, TSG101, TSN, TSNAX, TSPAN14, TSPAN4, TSPO, TTC17, TTC7A, TTC7B, TTLL12, TTYH3, TUBA1A, TUBA1B, TUBA1C, TUBA4A, TUBA8, TUBAL3, TUBB, TUBB1, TUBB2A, TUBB3, TUBB4A, TUBB4B, TUBB6, TUBGCP2, TUBGCP3, TUFM, TUT7, TWF2, TXN, TXNDC11, TXNDC17, TXNDC5, TXNIP, TXNL1, TXNRD1, TXNRD2, TYK2
- TYMP, TYROBP, U2AF1L4, U2AF2, UACA, UAP1L1, UBA1, UBA52, UBA6, UBA7, UBAP2L, UBASH3B, UBE2D2, UBE2D3, UBE2L3, UBE2N, UBE2Q2, UBE2V2, UBE3A, UBE3B, UBE3C, UBE4A, UBE4B, UBQLN2, UBR1, UBR4, UBXN1, UBXN4, UBXN6, UCHL3, UFL1, UGDH, UGGT1, UGP2, UMPS, UNC13D, UNC45A, UNC93B1, UPF1, UPF2, UPP1, UQCR11, UQCRB, UQCRC1, UQCRC2, UQCRFS1, UQCRQ, USH2A, USO1, USP10
- USP13, USP14, USP15, USP24, USP28, USP4, USP47, USP5, USP7, USP8, USP9X, USP9Y, UTRN, UVRAG, VAC14, VAMP3, VAMP7, VAMP8, VAPA, VARS1, VASP, VAT1, VAV1, VAV2, VAV3, VCL, VCP, VCPIP1, VDAC1, VDAC2, VDAC3, VIM, VKORC1L1, VNN1, VPS11, VPS13C, VPS16, VPS18, VPS25, VPS26A, VPS26B, VPS26C, VPS29, VPS33A, VPS33B, VPS35, VPS35L, VPS36, VPS37B, VPS37C
- VPS39, VPS41, VPS4A, VPS4B, VPS51, VPS53, VPS8, VSNL1, VTA1, VTI1B, VTN, VWA5A, VWA8, WARS1, WAS, WASF2, WASHC4, WASHC5, WBP2, WDFY1, WDFY3, WDFY4, WDR1, WDR11, WDR37, WDR44, WDR48, WDR6, WDR7, WDR82, WFS1, WRN, WWP2, XPNPEP1, XPO1, XPO4, XPO5, XPO6, XPO7, XPOT, XRCC5, XRCC6, XRN1, YARS1, YARS2, YBX1, YBX3, YES1, YKT6, YTHDC2
- YWHAB, YWHAE, YWHAG, YWHAH, YWHAQ, YWHAZ, ZC3H7B, ZC3HAV1, ZDHHC18, ZFYVE16, ZFYVE26, ZMPSTE24, ZNF148, ZNF185, ZNF333, ZNF530, ZNF878, ZNFX1, ZW10, ZYX, ZZEF1

Category: Dendritic cells